Cocaine: biotransformation pathway (enviPath, EAWAG-BBD)

Cocaine is an addictive, tropane alkaloid from the plant Erythroxylon coca. In addition, cocaine is a topical anesthetic, potent central nervous system stimulant, adrenergic blocking agent, and abused drug ([http://www.ncbi.nlm.nih.gov/pubmed/12242397|Kutchan, 1995]). Annual production of cocaine is on the order of 800 metric tons (U.S. NDIC, 2006). In bacteria, cocaine breakdown is initiated by cocaine esterase, which creates ecgonine methyl ester and benzoate. Ecgonine methyl esterase cleaves ecgonine methyl ester into ecgonine and methanol. The ecgonine is then transformed to pseudoecgonine by pseudoecgonine epimerase. Pseudoecgonyl-CoA synthase adds coenzyme A to pseudoecgonine to make pseudoecgonyl-CoA, which is subsequently metabolized to CO2, possibly in a manner similar to tropine in the atropine pathway ([http://www.ncbi.nlm.nih.gov/pubmed/8572717|Lister et al., 1996]).